Members of one enzyme class:

- glutathione dehydrogenase (ascorbate). L-dehydroascorbate + 2 glutathione = glutathione disulfide + L-ascorbate
- thiosulfate dehydrogenase (quinone). 6-decylubiquinone + 2 thiosulfate = 6-decylubiquinol + tetrathionate
- respiratory dimethylsulfoxide reductase. dimethyl sulfide + a menaquinone + H2O = dimethyl sulfoxide + a menaquinol
- bacterial sulfide:quinone reductase. n a quinone + n hydrogen sulfide + n H(+) = polysulfur(n-2) + n a quinol
- thiosulfate reductase (quinone). a quinone + hydrogen sulfide + sulfite + 2 H(+) = thiosulfate + a quinol
- sulfite dehydrogenase (quinone). a quinone + sulfite + H2O = a quinol + sulfate
- glutathionyl-hydroquinone reductase. 2-(glutathione-S-yl)-hydroquinone + glutathione = hydroquinone + glutathione disulfide
- eukaryotic sulfide quinone oxidoreductase. a quinone + hydrogen sulfide + glutathione + H(+) = S-sulfanylglutathione + a quinol
- protein dithiol:quinone oxidoreductase DsbB. [DsbA protein]-dithiol + a quinone = [DsbA protein]-disulfide + a quinol
- [DsrC]-trisulfide reductase. [DsrC protein]-dithiol + 2 a quinone + hydrogen sulfide + H(+) = [DsrC protein]-trisulfide + 2 a quinol

These make up enzyme class EC 1.8.5.-: Oxidoreductases > Acting on a sulfur group of donors > With a quinone or similar compound as acceptor.
